Source: MetaCyc pathway diagram

Processes:
1. carbon disulfide + H2O => carbonyl sulfide + hydrogen sulfide
   catalysed by: Csh; carbon disulfide hydrolase
2. carbonyl sulfide + H2O => CO2 + hydrogen sulfide
   catalysed by: CA-I [extracellular region]; Csh; Cos

Pathway name: carbon disulfide oxidation I (anaerobic)

Identifier: PWY-1164
